Pathway figure: Reactive short-chain leaf volatiles act as powerful inducers of abiotic stress-related gene expression
Paper: Reactive short-chain leaf volatiles act as powerful inducers of abiotic stress-related gene expression. Yasuo Yamauchi, et al. Sci Rep. 2015;5:8030. PMC4306126, F5

Caption: RSLV stimulates both HSFA1-dependent and –independent pathways (white arrows). RSLVs are possibly involved in the upstream of signaling pathway triggered by abiotic stresses accompanied by oxidative stress. Proteotoxic stress such as heat and ROS are accepted by HSFA1s to drive HSFA1-denpendent pathway (black arrows).
